Decreased, PPARalpha transactivation of gene expression leads to Fatty Acid Beta Oxidation, Decreased
Key event relationship 1748, AOP-Wiki
Upstream event: Decreased, PPARalpha transactivation of gene expression
Downstream event: Fatty Acid Beta Oxidation, Decreased

Taxa (evidence): mouse (high), human (high)
Life stages: Adult, reproductively mature (high)
Sex: Male (high), Female (high)

Part of:
- Antagonist binding to PPARα leading to body-weight loss (AOP 6)

Description:
PPARα acts as a positive transcriptional regulator for many of the genes involved in peroxisomal and mitochondrial fatty acid beta oxidation as well as genes involved in the pre- and post-processing of fatty acids in peroxisomal pathways (Desvergne and Wahili 1999, Kersten 2014). Inhibition of PPARα transactivation (KE1) results in decreased transcriptional expression for genes that catalyze the peroxisomal and mitochondrial fatty acid beta oxidation pathways (Desvergne and Wahili 1999, Kersten 2014, Dreyer et al. 1992, Lazarow 1978) by inhibiting expression of the enzymes involved in fatty acid metabolism. The processes involved in both peroxisomal and mitochondrial fatty acid beta-oxidation, are well described in the literature including good coverage of the gene products that catalyze the metabolic reactions (Kersten 2014) with reasonable characterization of metabolic flux (Mannaerts and Van Veldhoven 1993, Desvergne and Wahli 1999), thus the WOE scores for KER were in the medium to medium-high range.

Weight of evidence:
PPARα acts as a positive transcriptional regulator for many of the genes involved in both peroxisomal and mitochondrial fatty acid beta oxidation as well as genes involved in the pre- and post-processing of fatty acids in both pathways (Desvergne and Wahili 1999, Kersten 2014), hence the KER for the KE, “decreased PPARα transactivation of gene expression” -> the KE “decreased fatty acid beta oxidation” received the score of “strong”. Peroxisomal fatty acid beta oxidation reactions shorten very long chain fatty acids from dietary sources releasing acetyl-CoA subunits (a primary metabolic fuel source) and shortened-chain fatty acids that can subsequently be catabolized in the downstream KE, “mitochondrial fatty acid beta-oxidation” (as reviewed in Kersten et al. 2014 and Desvergne and Wahli 1999). Mitochondrial processing of fatty acids involves: (1) Import of short, medium and long chain fatty acids (<C20) acyl-CoAs into the mitochondrial, (2) beta-oxidation catalyzed by the length-specific acyl-CoA hydrogenases, (3) release acetyl-CoAs from the hydrocarbon chain and, (4) conversion of unsaturated and 2-methylated acetyl-CoAs into intermediates for beta-oxidation (Brandt et al 1998, Gulick et al 1994, Mascaro et al 1998, Sanderson et al 2008, Aoyama et al 1998, Kersten et al 2014).

Biological plausibility:
Biological plausibility of this KER is strong given the supporting relationships cited in the literature described in the previous bullets above.

Empirical evidence:
PPARα knock out nullifies downstream expression of transcripts for genes involved in both peroxisomal and mitochondrial beta-oxidation of fatty acids (Kersten et al 2014).

Uncertainties and inconsistencies:
The KER relationship between the KE, “decreased PPARα transactivation of gene expression” and the KE, “decreased fatty acid beta oxidation” is well supported by the literature (see references above). Few uncertainties remain, and few inconsistencies have been reported.

Known modulating factors:
Unknown.

Quantitative understanding:
A large body of research demonstrated that PPARα nuclear signaling directly controls transcriptional expression for genes catalyzing peroxisomal beta-oxidation of very long chain fatty acids (>20C), mitochondrial beta-oxidation of short, medium and long chain fatty acids (<20C), and ketogenesis (as reviewed in Kersten 2014, Evans et al 2004, Desvergne and Wahli 1999, Sanderson et al 2010). The majority of the research described in these reviews was established using gene knock outs, so there is not much dose-response information available describing the KE, “decreased PPARα transactivation of gene expression” -> the KE, “decreased fatty acid beta oxidation”.

Response-response relationship:
Unknown.

Time scale:
Rapid Molecular Interactions.

Feedback loops:
Unknown.

Taxonomic applicability:
The relationships described herein have been primarily established in human and rodent models although the processes are fundamental in biology and likely broadly conserved.

References:
Aoyama, T., Peters, J.M., Iritani, N., Nakajima, T., Furihata, K., Hashimoto, T., et al., 1998. Altered constitutive expression of fatty acid-metabolizing enzymes in mice lacking the peroxisome proliferator-activated receptor alpha (PPARalpha). Journal of Biological Chemistry 273:5678e5684.
Brandt, J.M., Djouadi, F., Kelly, D.P., 1998. Fatty acids activate transcription of the muscle carnitine palmitoyltransferase I gene in cardiac myocytes via the peroxisome proliferator-activated receptor alpha. Journal of Biological Chemistry 273:23786e23792.
Desvergne B, Wahli W (1999) Peroxisome proliferator-activated receptors: nuclear control of metabolism. Endocrine Reviews 20(5): 649-688. Evans RM, Barish GD, Wang YX: PPARs and the complex journey to obesity. Nat Med 2004, 10(4):355-361.
Dreyer C, Krey G, Keller H, Givel F, Helftenbein G, Wahli W (1992) Control of the peroxisomal beta-oxidation pathway by a novel family of nuclear hormone receptors. Cell 68(5):879-887.
Evans RM, Barish GD, Wang YX. 2004. Ppars and the complex journey to obesity. Nat Med 10:355-361.
Gulick, T., Cresci, S., Caira, T., Moore, D.D., Kelly, D.P., 1994. The peroxisome proliferator-activated receptor regulates mitochondrial fatty acid oxidative enzyme gene expression. Proceedings of the National Academy of Sciences of the United States of America 91:11012e11016.
Kersten S. 2014. Integrated physiology and systems biology of PPARalpha. Molecular Metabolism 2014, 3(4):354-371.
Lazarow PB: Rat liver peroxisomes catalyze the beta oxidation of fatty acids. J Biol Chem 1978, 253(5):1522-1528.
Mannaerts GP, Van Veldhoven PP (1993) Metabolic role of mammalian peroxisomes. In: Gibson G, Lake B (eds.) Peroxisomes: Biology and Importance in Toxicology and Medicine. Taylor & Francis, London, pp 19–62.
Mascaro, C., Acosta, E., Ortiz, J.A., Marrero, P.F., Hegardt, F.G., Haro, D., 1998. Control of human muscle-type carnitine palmitoyltransferase I gene transcription by peroxisome proliferator-activated receptor. Journal of Biological Chemistry 273:8560e8563.
Sanderson, L.M., de Groot, P.J., Hooiveld, G.J., Koppen, A., Kalkhoven, E., Muller, M., et al., 2008. Effect of synthetic dietary triglycerides: a novel research paradigm for nutrigenomics. PLoS One 3:e1681.